FOXI2 (forkhead box I2)
Signalling relations curated in SPIKE. Organism: Homo sapiens.

- Upstream: NOTCH1 inhibits (-) FOXI2 [Jayasena 2008, PMID 18495817]
- Upstream: WNT1 inhibits (-) FOXI2 [Jayasena 2008, PMID 18495817]